# The Anti-Fungal Pore-forming Peptide (Bac8c) Family (TC 1.D.134)

Transporter Classification Database family. Class 1: Channels/Pores; subclass 1.D: Non-Ribosomally Synthesized Channels.

The Anti-Fungal Pore-forming Peptide (Bac8c) Family Bac8c (RIWVIWRR-NH2) is an analogue peptide derived through complete substitution analysis of the linear bovine host defense peptide variant Bac2A. Its antifungal mechanism involveds the cytoplasmic membrane, and it induced disturbances in the membrane potential of Candida albicans. An increase in membrane permeability and suppression of cell wall regeneration were also observed in Bac8c-treated C. albicans. Bac8c has a pore-forming action on fungal membranes, with an estimated pore radius of between 2.3 and 3.3 nm and potassium was released from the cytosol (Lee and Lee 2015).